L-arginine enhancing the bactericidal efficiency of chloramphenicol against E
Metabolic potentiation of antibiotic killing by L-arginine in drug-resistant Edwardsiella tarda. Bei-bei Yan, et al. mSystems. 2026 Feb;11(2). PMC12911416, F7

Proposed mechanism of L-arginine enhancing the bactericidal efficiency of chloramphenicol against E. tarda. Red indicates increased metabolite content, while green represents decreased metabolite content or inhibited pathways. Arg, L-arginine; TCA, tricarboxylic acid; NADH, nicotinamide adenine dinucleotide; NADPH, nicotinamide adenine dinucleotide phosphate; PMF, proton motive force; CAP, chloramphenicol; PhM, phenylalanine metabolism; ROS, reactive oxygen species

Possible Homo sapiens genes, matched automatically to the figure's text: SMC3, ABL2, RERE, CTAA1, LNPEP, SERPINB6, HACD1, CAP1, SORBS1, BRD4, CAP2, PRB1, DECR1
